PSPC1: innate immunity interactions
Curated in InnateDB. Organism: Homo sapiens.

PSPC1 interacts with SMAD2 (physical association). tandem affinity purification, keratinocyte, keratinocyte cell line, PMID 18729074; affinity chromatography technology, PMID 18729074
PSPC1 interacts with SMAD3 (physical association). tandem affinity purification, keratinocyte, keratinocyte cell line, PMID 18729074; affinity chromatography technology, PMID 18729074